Pectin degradation in Ralstonia solanacearum (Pseudomonas solanacearum)

Class: Glycan metabolism

Sub-pathway: 2-dehydro-3-deoxy-D-gluconate from pectin
Step 1 of 5: Pectinesterase, gene pme, UniProt P24791, EC 3.1.1.11
  [(1->4)-alpha-D-galacturonosyl methyl ester](n) + n H2O = [(1->4)-alpha-D-galacturonosyl](n) + n methanol + n H(+) [RHEA:22380]
  Location: Secreted
